MNXR121797: reaction in the MetaNetX namespace

Reaction: CO2 + indole-3-acetaldehyde + NH4(+) + H2O2 = H(+) + O2 + L-tryptophan + H2O
Mass and charge balanced.
Compounds:
- CO2 (MNXM13; chebi:16526), CO2, charge 0, SMILES O=C=O
- indole-3-acetaldehyde (MNXM518; chebi:18086), C10H9NO, charge 0, SMILES O=CCC1=CNC2=C1C=CC=C2
- NH4(+) (MNXM729302; chebi:28938), H4N, charge 1, SMILES [H][N+]([H])([H])[H]
- H2O2 (MNXM732620; chebi:16240), H2O2, charge 0, SMILES [H]OO[H]
- H(+) (MNXM1; mnx:PROTON), H, charge 1, SMILES [H+]
- O2 (MNXM735438; chebi:15379), O2, charge 0, SMILES O=O
- L-tryptophan (MNXM741553; chebi:57912), C11H12N2O2, charge 0, SMILES [NH3+][C@@H](CC1=CNC2=C1C=CC=C2)C(=O)[O-]
- H2O (WATER; mnx:WATER), H2O, charge 0, SMILES [H]O[H]
EC numbers: 1.13.99

The same reaction in each source database:
- MetaCyc RXN-5402: L-tryptophan + dioxygen + H2O + H+ => (indol-3-yl)acetaldehyde + ammonium + CO2 + hydrogen peroxide
